Organism: Homo sapiens

Regulation collected from pathway and interaction resources:
- [this gene product] ([this gene product]) acts on [this gene product] [Baccin2019, HINT, HPRD, ICELLNET, connectomeDB2020; PMID 8264577, 15978577, 36436563]
- DSCAM (Cell adhesion molecule DSCAM) acts on [this gene product] [Cellinker, Wojtowicz2020; PMID 32822567]
- DSCAML1 (Cell adhesion molecule DSCAML1) acts on [this gene product] [Cellinker, Wojtowicz2020; PMID 32822567]
- WNT5A (Protein Wnt-5a) acts on [this gene product] [CellTalkDB; PMID 32103204]
- Signalling regulators without a cited paper, each activates [this gene product]: NFATC2 [Wang]
- AR (Androgen receptor) regulates transcription of [this gene product] [HTRIdb; PMID 20610535]
- FOXP3 (Forkhead box protein P3) regulates transcription of [this gene product] [HTRIdb; PMID 20554955]
- SMAD3 (SMAD family member 3) induces transcription of [this gene product] [ExTRI, NTNU.Curated; PMID 19864455]
- SMAD4 (SMAD family member 4) induces transcription of [this gene product] [ExTRI, NTNU.Curated; PMID 19864455]
- hsa-miR-133b targets the mRNA of [this gene product] [miRTarBase; PMID 23451058]
- Binding partners, no direction known: GADD45G [HPRD, SPIKE; PMID 15383276, 16713569]; GRB2 [DOMINO, SPIKE; PMID 17474147]; PSMD11 [HPRD, SPIKE; PMID 16169070]; TK1 [HPRD, Lit-BM-17, SPIKE; PMID 16169070, 21900206]

Intercellular roles and location: adherens junction, adhesion, cell adhesion, cell surface, cell surface ligand, extracellular, intracellular, plasma membrane, plasma membrane transmembrane, receptor, transmembrane
NetPath pathways: Epidermal growth factor receptor (EGFR)

Target: PTPRK
Identifier: Q15262
Protein name: Receptor-type tyrosine-protein phosphatase kappa